A KEGG ortholog group

## Functional classification
* KEGG Orthology (KO) > Brite Hierarchies > Protein families: genetic information processing > Chromosome and associated proteins
* KEGG Orthology (KO) > Brite Hierarchies > Protein families: genetic information processing > DNA repair and recombination proteins
* Chromosome and associated proteins > Eukaryotic type > Centrosome formation proteins > Spindle formation proteins
* DNA repair and recombination proteins > Eukaryotic type > SSBR (single strand breaks repair) > NER (nucleotide excision repair) > Other NER factors

This ortholog is cytosolic iron-sulfur assembly component 2.
KEGG ortholog K26403
Symbol: CIAO2, CIA2, FAM96

## Genes in model organisms
* Homo sapiens (human): CIAO2B, CIAO2A
* Mus musculus (house mouse): Ciao2a, Ciao2b
* Drosophila melanogaster (fruit fly): galla-1, Dmel_CG7949
* Caenorhabditis elegans (nematode): ciao-2B
* Saccharomyces cerevisiae (budding yeast): CIA2
* Arabidopsis thaliana (thale cress): AE7, AT3G50845
* Rattus norvegicus (rat): Ciao2a, Ciao2b
* Danio rerio (zebrafish): ciao2a, ciao2b
* Schizosaccharomyces pombe (fission yeast): cia2
* Oryza sativa japonica (Japanese rice): 4334287, 4336847

## References
* Stehling O et al. Human CIA2A-FAM96A and CIA2B-FAM96B integrate iron homeostasis and maturation of different subsets of cytosolic-nuclear iron-sulfur proteins. Cell Metab 18:187-98 (2013) doi:10.1016/j.cmet.2013.06.015
